Curated chemical-gene interactions, Comparative Toxicogenomics Database
Organism: Homo sapiens

The compound results in increased expression of mRNA:
- ADAMTS13, ADORA1, CACNB2, CELSR2, CYP1A1, DDIT4, EIF4EBP3, FOSL2, H2AC12, HSPA13, IER3, IGF1R, KCNK6, MEF2B, PABPC5, PPFIA4, RARA, RMRP, RN7SK, RN7SL2, RPPH1, RUNX2, SCARNA10, SCARNA2, SEMA3B, SLC7A11, SLC7A2, SLC7A5, SNORD3A, STC2, TTLL3, ZNF460 (PMID 32387340)
- AGR3, ASCL1, MYB-AS1, PGR, STC1 (PMID 28591870)
- GREB1 (PMID 31388671)

The compound results in decreased expression of mRNA:
- BCAS3, GPER1, PHF19, PRKCD, RGPD6, RORA-AS1, TMEM238 (PMID 32387340)
- ALDH1A3, EPAS1, GABBR2, PSCA, TFPI (PMID 28591870)
- CYP11A1 (PMID 33753083)

The compound results in increased activity of protein:
- ESR1, ESR2, NR1I2 (PMID 30582956)
- AR (PMID 30951782)

The compound results in decreased activity of protein:
- HSD11B2 (PMID 36871355)
- HSD3B1 (PMID 39313105)
- NR1I3 (PMID 30582956)

The compound binds to protein:
- ESR1 (PMID 30143207)
- ESR2 (PMID 31836225)

The compound results in increased expression of protein:
- ESR1 (PMID 38133387)

Interactions in context:
- the compound inhibits the reaction [Dihydrotestosterone binds to and results in increased activity of AR protein] (PMID 27561732)
- the compound inhibits the reaction [Dihydrotestosterone binds to AR protein] (PMID 31195007)
- the compound inhibits the reaction [Dihydrotestosterone results in increased activity of AR protein] (PMID 30582956)
- the compound inhibits the reaction [Testosterone binds to and results in increased activity of AR protein] (PMID 29392883)
- the compound binds to and results in decreased activity of ESR1 protein (PMID 32387340)
- the compound binds to and results in increased activity of ESR1 protein (PMID 28591870, 29392883)
- [the compound co-treated with bisphenol A] results in increased expression of ESR1 protein (PMID 38133387)
- the compound inhibits the reaction [Estradiol binds to ESR1 protein] (PMID 31195007)
- Fulvestrant inhibits the reaction [the compound results in increased activity of ESR1 protein] (PMID 31388671)
- the compound inhibits the reaction [Estradiol binds to ESR2 protein] (PMID 31195007)
- the compound inhibits the reaction [bisphenol A binds to ESRRG protein] (PMID 31195007)
- the compound inhibits the reaction [Estradiol results in increased expression of GREB1 mRNA] (PMID 24856822)
- the compound binds to and results in increased activity of NR1I2 protein (PMID 20869355)
- the compound inhibits the reaction [T0901317 binds to NR1I2 protein] (PMID 31195007)
- the compound binds to and results in increased activity of NR1I3 protein alternative form (PMID 20869355)
- the compound inhibits the reaction [Clotrimazole binds to NR1I3 protein] (PMID 31195007)
- the compound inhibits the reaction [Dexamethasone binds to NR3C1 protein] (PMID 28078411)
- the compound inhibits the reaction [Hydrocortisone binds to NR3C1 protein] (PMID 31195007)
- the compound inhibits the reaction [Hydrocortisone results in increased activity of NR3C1 protein] (PMID 30582956)
- the compound inhibits the reaction [Progesterone binds to PGR protein] (PMID 31195007)
- the compound inhibits the reaction [Promegestone results in increased activity of PGR protein] (PMID 30951782)

Effects on cell and tissue processes:
- the compound results in decreased cellular metabolic process, in Embryonic Stem Cells (PMID 31812737)
- the compound results in decreased cellular metabolic process, in Neural Stem Cells (PMID 31812737)
- the compound results in decreased cellular metabolic process, in Adrenal Cortex, Cell Line, Tumor (PMID 33753083)
- the compound affects neuron projection extension, in Neural Stem Cells (PMID 31812737)
- the compound results in increased positive regulation of cell population proliferation, in Cell Line, Tumor (PMID 28591870)
- the compound results in increased positive regulation of intracellular estrogen receptor signaling pathway, in Hep G2 Cells (PMID 31388671)
- Fulvestrant inhibits the reaction [the compound results in increased positive regulation of intracellular estrogen receptor signaling pathway], in Hep G2 Cells (PMID 31388671)
- the compound affects progesterone secretion, in Trophoblasts, Cell Line, Tumor (PMID 39313105)
- [the compound affects progesterone secretion] which results in decreased secretion of Progesterone, in Trophoblasts, Cell Line, Tumor (PMID 39313105)
- the compound affects testosterone biosynthetic process, in Adrenal Cortex, Cell Line, Tumor (PMID 33753083)
- [the compound affects testosterone biosynthetic process] which results in decreased abundance of Testosterone, in Adrenal Cortex, Cell Line, Tumor (PMID 33753083)
- the compound results in decreased testosterone dehydrogenase [NAD(P)] activity, in Placenta, Microsomes (PMID 39313105)
- [the compound results in decreased testosterone dehydrogenase [NAD(P)] activity] which results in decreased activity of HSD3B1 protein, in Placenta, Microsomes (PMID 39313105)

Compound: bisphenol Z (MeSH C517113)
